# Shewanella infection
KEGG disease H01073
Category: Bacterial infectious disease

Shewanella putrefaciens and Shewanella algae, which are frequently found in non-human sources, are opportunistically pathogenic for humans. Shewanella infection is associated with a wide clinical spectrum including bacteremia/septicemia, skin and soft-tissue infection, biliary tract infection, peritonitis, and empyema, and soft-tissue infection is most frequent. Bacteremia/septicemia can cause death in some cases.

Pathogens
* Shewanella putrefaciens
* Shewanella algae

Classification
* Genome-based classification of infectious diseases > Bacterial infections > Infections caused by other gamma proteobacteria

Comment
* S. putrefaciens are resistant to cefazolin and cefoxitin.

References
* Liu PY et al. Shewanella bloodstream infection. Hemodial Int 16:578-9 (2012) doi:10.1111/j.1542-4758.2012.00664.x
* Tsai MS et al. Shewanella soft tissue infection: case report and literature review. Int J Infect Dis 12:e119-24 (2008) doi:10.1016/j.ijid.2008.03.020
* Chen YS et al. Skin and soft-tissue manifestations of Shewanella putrefaciens infection. Clin Infect Dis 25:225-9 (1997) PMID:9332516
